Pathway figure: Oxidative stress response
Paper: Peroxisomes and Oxidative Stress: Their Implications in the Modulation of Cellular Immunity During Mycobacterial Infection. Geetanjali Ganguli, et al. Front Microbiol. 2019;10:1121. PMC6587667, F2

Caption: (A) Oxidative stress response. Following entry of Mtb into host cells results in the generation of oxidative stress responses. Mtb employs several strategies to combat these stress mechanisms, which includes activation of anti-oxidant enzymes (like superoxide dismutase, catalase/peroxidase, etc.), redox-sensors (like DosR regulon system) and redox buffering system. Phagocytosis of Mtb leads to formation of superoxide radical via NADPH oxidase. As evasion strategy, Mtb genes reduce the superoxide radical into less toxic intermediates using anti-oxidant enzymes. The pathway eventually inhibits the process of autophagy, apoptosis and cellular damage. (B) Mycobacterial oxidative stress response gene family protein, WhiB, combats the redox and nitrosative stress via the Fe–S clusters while DosS and T gene from DosR regulon senses the redox imbalance and activates the DosR to furtheractivate the dormancy pathway.
